Caption: Biochemical pathway of cannabinoid synthesis in C. sativa. CBGA, the central intermediate of the cannabinoid pathway, is formed from GPP and OA. Subsequently CBGA is further converted to the acidic forms of THC and CBD by two different oxidoreductases THCAS and CBDAS. Additionally, highly abundant monoterpenes and fatty acids from the essential oil of glandular trichomes are shown [, ]
Paper: Chemical fingerprinting of single glandular trichomes of Cannabis sativa by Coherent anti-Stokes Raman scattering (CARS) microscopy. Paul Ebersbach, et al. BMC Plant Biol. 2018;18:275. PMC6233497, F1
Pathway figure: Biochemical pathway of cannabinoid synthesis in C
